# Adh4, alcohol dehydrogenase 4 (class II), pi polypeptide (Mus musculus)

Lipid-related gene in the LIPID MAPS Proteome Database (LMP003124). Gene ID 26876. UniProt Q9QYY9.

Synonyms: Adh2
Alternate names: alcohol dehydrogenase 4; class II type ADH; alcohol dehydrogenase II; alcohol dehydrogenase class II
Map Location: 3 3 H2
EC Number: 1.1.1.1
Catalytic Activity: An alcohol + NAD(+) = an aldehyde or ketone + NADH.
Cofactor: Name=Zn(2+); Xref=ChEBI:CHEBI:29105; Note=Binds 2 Zn(2+) ions per subunit.;
Function: Involved in the reduction of benzoquinones. {ECO:0000269 PubMed:10514444}.
Similarity: Belongs to the zinc-containing alcohol dehydrogenase family. Class-II subfamily. {ECO:0000305}.
Subcellular Location: Cytoplasm {ECO:0000250}.
Subunit: Dimer. {ECO:0000269 PubMed:10970744}.
Tissue Specificity: Liver specific. {ECO:0000269 PubMed:10514444}.
KEGG pathways: Chemical carcinogenesis; Glycolysis / Gluconeogenesis
GO function: NAD binding (IEA); alcohol dehydrogenase (NAD) activity (IDA); alcohol dehydrogenase activity, zinc-dependent (IDA); alditol:NADP+ 1-oxidoreductase activity (IDA); all-trans retinal binding (IEA); benzaldehyde dehydrogenase activity (IEA); ethanol binding (IEA); retinol binding (IEA); retinol dehydrogenase activity (IEA); zinc ion binding (IEA); NADPH:quinone reductase activity (IDA)
GO process: alcohol catabolic process (IDA); cellular aldehyde metabolic process (IDA); ethanol metabolic process (IDA); ethanol oxidation (IEA); quinone metabolic process (IDA); retinol metabolic process (IEA)
GO component: cytoplasm (IEA)
Domains: Alcohol dehydrogenase GroES-like; Alcohol dehydrogenase family, zinc-type, class-II subfamily; Alcohol dehydrogenase superfamily, zinc-type; Alcohol dehydrogenase, C-terminal; Alcohol dehydrogenase, zinc-type, conserved site; GroES (chaperonin 10)-like; NAD(P)-binding domain